Curated chemical-gene interactions, Comparative Toxicogenomics Database (part 2 of 4)
Organism: Mus musculus

- [the compound co-treated with Tea] affects the expression of CYP2D22 mRNA (PMID 25663641)
- [the compound co-treated with gallocatechol co-treated with Catechin co-treated with epigallocatechin gallate co-treated with epicatechin gallate co-treated with gallocatechol co-treated with gallocatechin gallate] affects the expression of CYP2E1 mRNA (PMID 25663641)
- [the compound co-treated with Tea] affects the expression of CYP2E1 mRNA (PMID 25663641)
- [the compound co-treated with gallocatechol co-treated with Catechin co-treated with epigallocatechin gallate co-treated with epicatechin gallate co-treated with gallocatechol co-treated with gallocatechin gallate] affects the expression of CYP3A11 mRNA (PMID 25663641)
- [the compound co-treated with Tea] affects the expression of CYP3A11 mRNA (PMID 25663641)
- [the compound co-treated with gallocatechol co-treated with Catechin co-treated with epigallocatechin gallate co-treated with epicatechin gallate co-treated with gallocatechol co-treated with gallocatechin gallate] affects the expression of CYP3A13 mRNA (PMID 25663641)
- [the compound co-treated with Tea] affects the expression of CYP3A13 mRNA (PMID 25663641)
- [the compound co-treated with High Fructose Corn Syrup] results in increased expression of CYP3A44 mRNA (PMID 20111022)
- [Fats, Unsaturated co-treated with the compound co-treated with Aspartame] affects the expression of CYP4A10 mRNA (PMID 23783067)
- [Fats, Unsaturated co-treated with the compound co-treated with Aspartame] affects the expression of CYP4A14 mRNA (PMID 23783067)
- [the compound co-treated with High Fructose Corn Syrup] results in increased expression of CYP4A14 mRNA (PMID 20111022)
- [the compound co-treated with High Fructose Corn Syrup] results in increased expression of CYP7A1 mRNA (PMID 20111022)
- [the compound co-treated with Trans Fatty Acids] results in increased expression of DEFB1 mRNA (PMID 19001666)
- [Trans Fatty Acids co-treated with the compound] results in increased expression of DEPDC1B mRNA (PMID 22078008)
- [the compound co-treated with Trans Fatty Acids] results in increased expression of DGLUCY mRNA (PMID 19001666)
- [Fats, Unsaturated co-treated with the compound] affects the expression of DIABLO mRNA (PMID 23783067)
- [Fats, Unsaturated co-treated with the compound co-treated with Aspartame] affects the expression of DIABLO mRNA (PMID 23783067)
- [Trans Fatty Acids co-treated with the compound] results in increased expression of DNAJA1 mRNA (PMID 22078008)
- [Fats, Unsaturated co-treated with the compound] affects the expression of DNAJC27 mRNA (PMID 23783067)
- [Fats, Unsaturated co-treated with the compound co-treated with Aspartame] affects the expression of DNAJC27 mRNA (PMID 23783067)
- [the compound co-treated with Trans Fatty Acids] results in decreased expression of DSP mRNA (PMID 19001666)
- [Trans Fatty Acids co-treated with the compound] results in increased expression of DYNLT3 mRNA (PMID 22078008)
- [Fats, Unsaturated co-treated with the compound] affects the expression of E2F1 mRNA (PMID 23783067)
- [Fats, Unsaturated co-treated with the compound co-treated with Aspartame] affects the expression of E2F1 mRNA (PMID 23783067)
- [the compound co-treated with Trans Fatty Acids] results in increased expression of E2F3 mRNA (PMID 19001666)
- [the compound co-treated with High Fructose Corn Syrup] results in increased expression of ECH1 mRNA (PMID 20111022)
- [the compound co-treated with Trans Fatty Acids] results in decreased expression of EGFR mRNA (PMID 19001666)
- [Fats, Unsaturated co-treated with the compound] affects the expression of EHHADH mRNA (PMID 23783067)
- [Fats, Unsaturated co-treated with the compound co-treated with Aspartame] affects the expression of EHHADH mRNA (PMID 23783067)
- [the compound co-treated with Trans Fatty Acids] results in increased expression of EHHADH mRNA (PMID 19001666)
- [Trans Fatty Acids co-treated with the compound] results in increased expression of EIF2AK4 mRNA (PMID 22078008)
- 3-(4-(4-(3-methyl-1-phenyl-1H-pyrazol-5-yl)piperazin-1-yl)pyrrolidin-2-ylcarbonyl)thiazolidine affects the reaction [[Dietary Fats co-treated with the compound] affects the expression of ELOVL6 mRNA] (PMID 26670228)
- [Dietary Fats co-treated with the compound] affects the expression of ELOVL6 mRNA (PMID 26670228)
- [Trans Fatty Acids co-treated with the compound] results in increased expression of EMP1 mRNA (PMID 22078008)
- [Fats, Unsaturated co-treated with the compound] affects the expression of EPHX2 mRNA (PMID 23783067)
- [Fats, Unsaturated co-treated with the compound co-treated with Aspartame] affects the expression of EPHX2 mRNA (PMID 23783067)
- [the compound co-treated with Trans Fatty Acids] results in decreased expression of ERBB3 mRNA (PMID 19001666)
- [Trans Fatty Acids co-treated with the compound] results in increased expression of ERLIN1 mRNA (PMID 22078008)
- [Trans Fatty Acids co-treated with the compound] results in increased expression of EXOSC8 mRNA (PMID 22078008)
- [Trans Fatty Acids co-treated with the compound] results in decreased expression of EZH1 mRNA (PMID 22078008)
- [the compound co-treated with Trans Fatty Acids] results in increased expression of FABP5 mRNA (PMID 19001666)
- [the compound co-treated with Trans Fatty Acids] results in increased expression of FADS1 mRNA (PMID 19001666)
- [the compound co-treated with High Fructose Corn Syrup] results in increased expression of FAIM mRNA (PMID 20111022)
- SB 203580 inhibits the reaction [the compound results in increased expression of FASL mRNA] (PMID 16782274)
- fructooligosaccharide inhibits the reaction [the compound results in increased expression of FASN mRNA] (PMID 32103741)
- [the compound co-treated with Trans Fatty Acids] results in increased expression of FASN mRNA (PMID 19001666)
- SRT1720 inhibits the reaction [the compound results in increased expression of FASN mRNA] (PMID 19724016)
- SRT1720 inhibits the reaction [the compound results in increased expression of FASN protein] (PMID 19724016)
- 3-(4-(4-(3-methyl-1-phenyl-1H-pyrazol-5-yl)piperazin-1-yl)pyrrolidin-2-ylcarbonyl)thiazolidine affects the reaction [[Dietary Fats co-treated with the compound] affects the expression of FASN1 mRNA] (PMID 26670228)
- [Dietary Fats co-treated with the compound] affects the expression of FASN1 mRNA (PMID 26670228)
- [the compound co-treated with Trans Fatty Acids] results in increased expression of FDPS mRNA (PMID 19001666)
- [the compound co-treated with Trans Fatty Acids] results in increased expression of FGF2 mRNA (PMID 19001666)
- [the compound co-treated with Trans Fatty Acids] results in increased expression of FGF21 mRNA (PMID 19001666)
- [the compound co-treated with Trans Fatty Acids] results in increased expression of FGF8 mRNA (PMID 19001666)
- [the compound co-treated with High Fructose Corn Syrup] results in increased expression of FMO2 mRNA (PMID 20111022)
- [the compound co-treated with Trans Fatty Acids] results in increased expression of FMO2 mRNA (PMID 19001666)
- [Fats, Unsaturated co-treated with the compound co-treated with Aspartame] affects the expression of FOXO3 mRNA (PMID 23783067)
- [Trans Fatty Acids co-treated with the compound] results in increased expression of FXYD6 mRNA (PMID 22078008)
- [the compound co-treated with High Fructose Corn Syrup] results in increased expression of G0S2 mRNA (PMID 20111022)
- [the compound co-treated with Trans Fatty Acids] results in increased expression of G6PD2 mRNA (PMID 19001666)
- [the compound co-treated with Trans Fatty Acids] results in increased expression of G6PDX mRNA (PMID 19001666)
- [Fats, Unsaturated co-treated with the compound co-treated with Aspartame] affects the expression of GADD45B mRNA (PMID 23783067)
- [the compound co-treated with High Fructose Corn Syrup] results in increased expression of GADD45B mRNA (PMID 20111022)
- [the compound co-treated with Trans Fatty Acids] results in increased expression of GALE mRNA (PMID 19001666)
- [the compound co-treated with High Fructose Corn Syrup] results in increased expression of GALK1 mRNA (PMID 20111022)
- [the compound co-treated with Trans Fatty Acids] results in increased expression of GALK1 mRNA (PMID 19001666)
- [the compound co-treated with Trans Fatty Acids] results in increased expression of GBE1 mRNA (PMID 19001666)
- [Fats, Unsaturated co-treated with the compound] affects the expression of GFM2 mRNA (PMID 23783067)
- [Fats, Unsaturated co-treated with the compound co-treated with Aspartame] affects the expression of GFM2 mRNA (PMID 23783067)
- [Trans Fatty Acids co-treated with the compound] results in increased expression of GIGYF1 mRNA (PMID 22078008)
- [Fats, Unsaturated co-treated with the compound] results in increased expression of GIP protein (PMID 23783067)
- the compound inhibits the reaction [Aspartame promotes the reaction [Fats, Unsaturated results in increased expression of GIP protein]] (PMID 23783067)
- [the compound co-treated with Trans Fatty Acids] results in decreased expression of GK mRNA (PMID 19001666)
- [the compound co-treated with High Fructose Corn Syrup] results in increased expression of GLRX mRNA (PMID 20111022)
- [Trans Fatty Acids co-treated with the compound] results in increased expression of GMFB mRNA (PMID 22078008)
- [the compound co-treated with Trans Fatty Acids] results in increased expression of GNPAT mRNA (PMID 19001666)
- [the compound co-treated with High Fructose Corn Syrup] results in decreased expression of GOT1 mRNA (PMID 20111022)
- [the compound co-treated with Trans Fatty Acids] results in increased expression of GPAT3 mRNA (PMID 19001666)
- 2-ethoxy-3-(4-(2-(4-trifluoromethanesulfonyloxyphenyl)ethoxy)phenyl)propionic acid promotes the reaction [the compound results in increased activity of GPT protein] (PMID 18048028)
- 3-(4-(4-(3-methyl-1-phenyl-1H-pyrazol-5-yl)piperazin-1-yl)pyrrolidin-2-ylcarbonyl)thiazolidine affects the reaction [[Dietary Fats co-treated with the compound] affects the expression of GPT protein] (PMID 26670228)
- Bezafibrate promotes the reaction [the compound results in increased expression of GPT protein] (PMID 21549692)
- [Dietary Fats co-treated with the compound] affects the expression of GPT protein (PMID 26670228)
- fructooligosaccharide inhibits the reaction [the compound results in increased expression of GPT protein] (PMID 32103741)
- Rosiglitazone promotes the reaction [the compound results in increased activity of GPT protein] (PMID 18048028)
- SRT1720 inhibits the reaction [the compound results in increased expression of GPX1 mRNA] (PMID 19724016)
- SRT1720 inhibits the reaction [the compound results in increased expression of GPX1 protein] (PMID 19724016)
- [the compound co-treated with High Fructose Corn Syrup] results in increased expression of GRIK5 mRNA (PMID 20111022)
- the compound results in increased expression of and results in decreased activity of GSR protein (PMID 25473020)
- Tea inhibits the reaction [the compound results in decreased activity of GSR protein] (PMID 29679905)
- [Trans Fatty Acids co-treated with the compound] results in increased expression of GSTM4 mRNA (PMID 22078008)
- [the compound co-treated with High Fructose Corn Syrup] results in increased expression of GSTM6 mRNA (PMID 20111022)
- [Trans Fatty Acids co-treated with the compound] results in increased expression of GTF2B mRNA (PMID 22078008)
- [Trans Fatty Acids co-treated with the compound] results in decreased expression of H1F4 mRNA (PMID 22078008)
- [Trans Fatty Acids co-treated with the compound] results in increased expression of H2AC15 mRNA (PMID 22078008)
- [Fats, Unsaturated co-treated with the compound] affects the expression of HADHA mRNA (PMID 23783067)
- [Fats, Unsaturated co-treated with the compound co-treated with Aspartame] affects the expression of HADHA mRNA (PMID 23783067)
- [Fats, Unsaturated co-treated with the compound] affects the expression of HADHB mRNA (PMID 23783067)
- [Fats, Unsaturated co-treated with the compound co-treated with Aspartame] affects the expression of HADHB mRNA (PMID 23783067)
- [Trans Fatty Acids co-treated with the compound] results in increased expression of HCN1 mRNA (PMID 22078008)
- [Fats, Unsaturated co-treated with the compound co-treated with Aspartame] affects the expression of HDAC1 mRNA (PMID 23783067)
- [Fats, Unsaturated co-treated with the compound co-treated with Aspartame] affects the expression of HDAC5 mRNA (PMID 23783067)
- [Trans Fatty Acids co-treated with the compound] results in increased expression of HES2 mRNA (PMID 22078008)
- [Fats, Unsaturated co-treated with the compound co-treated with Aspartame] affects the expression of HGF mRNA (PMID 23783067)
- Tea inhibits the reaction [the compound results in decreased expression of HMOX1 mRNA] (PMID 29679905)
- Tea inhibits the reaction [the compound results in decreased expression of HMOX1 protein] (PMID 29679905)
- [the compound co-treated with Trans Fatty Acids] results in decreased expression of HSD11B1 mRNA (PMID 19001666)
- [the compound co-treated with Trans Fatty Acids] results in decreased expression of HSD3B2 mRNA (PMID 19001666)
- [Fats, Unsaturated co-treated with the compound co-treated with Aspartame] affects the expression of HSPG2 mRNA (PMID 23783067)
- [Fats, Unsaturated co-treated with the compound] affects the expression of IDH2 mRNA (PMID 23783067)
- [Fats, Unsaturated co-treated with the compound co-treated with Aspartame] affects the expression of IDH2 mRNA (PMID 23783067)
- [the compound co-treated with High Fructose Corn Syrup] results in increased expression of IDH2 mRNA (PMID 20111022)
- [the compound co-treated with Trans Fatty Acids] results in increased expression of IDI1 mRNA (PMID 19001666)
- Plant Extracts inhibits the reaction [the compound results in decreased expression of IFNG protein] (PMID 27918843)
- [the compound co-treated with Azoxymethane] affects the expression of IGF1 mRNA (PMID 22223845)
- the compound affects the reaction [Azoxymethane affects the expression of IGF1R mRNA] (PMID 22223845)
- [the compound co-treated with Trans Fatty Acids] results in decreased expression of IGF1R mRNA (PMID 19001666)
- [the compound co-treated with Azoxymethane] affects the expression of IGF2 mRNA (PMID 22223845)
- Atorvastatin inhibits the reaction [the compound results in increased phosphorylation of IKBKB protein] (PMID 19800637)
- [the compound co-treated with Trans Fatty Acids] results in decreased expression of IL1RL2 mRNA (PMID 19001666)
- [the compound co-treated with High Fructose Corn Syrup] results in decreased expression of IL21 mRNA (PMID 20111022)
- Atorvastatin inhibits the reaction [the compound results in increased expression of IL6 mRNA] (PMID 19800637, 25834641)
- Atorvastatin inhibits the reaction [the compound results in increased expression of IL6 protein] (PMID 19800637)
- Glycine affects the reaction [the compound affects the expression of IL6 mRNA] (PMID 18930730)
- Glycine affects the reaction [the compound affects the expression of IL6 protein] (PMID 18930730)
- Pioglitazone inhibits the reaction [the compound results in increased expression of IL6 mRNA] (PMID 27918843)
- Plant Extracts inhibits the reaction [the compound results in increased expression of IL6 mRNA] (PMID 27918843)
- [the compound co-treated with Pioglitazone] results in decreased expression of IL6 protein (PMID 27918843)
- [the compound co-treated with Plant Extracts] results in decreased expression of IL6 protein (PMID 27918843)
- [Fats, Unsaturated co-treated with the compound] affects the expression of IMMT mRNA (PMID 23783067)
- [Fats, Unsaturated co-treated with the compound co-treated with Aspartame] affects the expression of IMMT mRNA (PMID 23783067)
- [Trans Fatty Acids co-treated with the compound] results in increased expression of ING4 mRNA (PMID 22078008)
- [Trans Fatty Acids co-treated with the compound] results in increased expression of INO80E mRNA (PMID 22078008)
- 3,3',4',5,7-pentamethylquercetin inhibits the reaction [the compound results in increased expression of INS1 protein] (PMID 22415589)
- Atorvastatin inhibits the reaction [the compound results in increased expression of INS1 protein] (PMID 19800637)
- Azoxymethane inhibits the reaction [the compound results in increased expression of INS1 protein] (PMID 22223845)
- fructooligosaccharide inhibits the reaction [the compound results in increased expression of INS1 protein] (PMID 32103741)
- Rosiglitazone inhibits the reaction [the compound results in increased expression of INS1 protein] (PMID 22415589)
- [the compound co-treated with gallocatechol co-treated with Catechin co-treated with epigallocatechin gallate co-treated with epicatechin gallate co-treated with gallocatechol co-treated with gallocatechin gallate] affects the expression of INS1 protein (PMID 25663641)
- [the compound co-treated with Tea] affects the expression of INS1 protein (PMID 25663641)
- [Fats, Unsaturated co-treated with the compound co-treated with Aspartame] results in increased expression of INS2 protein (PMID 23783067)
- [Fats, Unsaturated co-treated with the compound] results in increased expression of INS2 protein (PMID 23783067)
- 2-ethoxy-3-(4-(2-(4-trifluoromethanesulfonyloxyphenyl)ethoxy)phenyl)propionic acid inhibits the reaction [the compound results in decreased expression of IRS2 mRNA] (PMID 18048028)
- [the compound co-treated with Trans Fatty Acids] results in increased expression of IRS3 mRNA (PMID 19001666)
- [Trans Fatty Acids co-treated with the compound] results in decreased expression of ITGA2B mRNA (PMID 22078008)
- [the compound co-treated with Trans Fatty Acids] results in increased expression of ITGA7 mRNA (PMID 19001666)
- [Trans Fatty Acids co-treated with the compound] results in increased expression of ITM2A mRNA (PMID 22078008)
- [the compound co-treated with High Fructose Corn Syrup] results in increased expression of ITPR3 mRNA (PMID 20111022)
- [Trans Fatty Acids co-treated with the compound] results in increased expression of KCNH1 mRNA (PMID 22078008)
- [the compound co-treated with Trans Fatty Acids] results in decreased expression of KCNJ16 mRNA (PMID 19001666)
- [the compound co-treated with Trans Fatty Acids] results in decreased expression of KCNK1 mRNA (PMID 19001666)
- [the compound co-treated with Trans Fatty Acids] results in decreased expression of KDELR3 mRNA (PMID 19001666)
- [the compound co-treated with Trans Fatty Acids] results in increased expression of LDHD mRNA (PMID 19001666)
- [the compound co-treated with Trans Fatty Acids] results in increased expression of LDLR mRNA (PMID 19001666)
- Bezafibrate inhibits the reaction [the compound results in increased expression of LEP protein] (PMID 21549692)
- Glycine affects the reaction [the compound affects the expression of LEP protein] (PMID 18930730)
- [the compound co-treated with Aspartame] promotes the reaction [Fats, Unsaturated results in increased expression of LEP protein] (PMID 23783067)
- [the compound co-treated with Aurothioglucose] results in increased expression of LEP mRNA (PMID 9794456)
- [the compound co-treated with Aurothioglucose] results in increased expression of LEP protein (PMID 9794456)
- [the compound co-treated with gallocatechol co-treated with Catechin co-treated with epigallocatechin gallate co-treated with epicatechin gallate co-treated with gallocatechol co-treated with gallocatechin gallate] affects the expression of LEP protein (PMID 25663641)
- [the compound co-treated with Tea] affects the expression of LEP protein (PMID 25663641)
- [the compound co-treated with Trans Fatty Acids] results in increased expression of LEP mRNA (PMID 19001666)
- the compound promotes the reaction [Fats, Unsaturated results in increased expression of LEP protein] (PMID 23783067)
- [Trans Fatty Acids co-treated with the compound] results in increased expression of LEP protein (PMID 19001666)
- [Fats, Unsaturated co-treated with the compound co-treated with Aspartame] affects the expression of LIPG mRNA (PMID 23783067)
- [Fats, Unsaturated co-treated with the compound co-treated with Aspartame] affects the expression of LRP1 mRNA (PMID 23783067)
- [Fats, Unsaturated co-treated with the compound co-treated with Aspartame] affects the expression of LRP2 mRNA (PMID 23783067)
- [Fats, Unsaturated co-treated with the compound co-treated with Aspartame] affects the expression of LRP4 mRNA (PMID 23783067)
- [the compound co-treated with Trans Fatty Acids] results in increased expression of LRPAP1 mRNA (PMID 19001666)
- [Trans Fatty Acids co-treated with the compound] results in increased expression of MAGT1 mRNA (PMID 22078008)
- [the compound co-treated with High Fructose Corn Syrup] results in increased expression of MAOA mRNA (PMID 20111022)
- [Trans Fatty Acids co-treated with the compound] results in decreased expression of MAP3K15 mRNA (PMID 22078008)
- [the compound co-treated with High Fructose Corn Syrup] results in increased expression of MC4R mRNA (PMID 20111022)
- [Fats, Unsaturated co-treated with the compound] affects the expression of MCU mRNA (PMID 23783067)
- [Fats, Unsaturated co-treated with the compound co-treated with Aspartame] affects the expression of MCU mRNA (PMID 23783067)
- [the compound co-treated with High Fructose Corn Syrup] results in decreased expression of MDH1 mRNA (PMID 20111022)
- [Fats, Unsaturated co-treated with the compound co-treated with Aspartame] affects the expression of MDM2 mRNA (PMID 23783067)
- [Fats, Unsaturated co-treated with the compound co-treated with Aspartame] affects the expression of MED23 mRNA (PMID 23783067)
- [Trans Fatty Acids co-treated with the compound] results in increased expression of MED31 mRNA (PMID 22078008)
- [Fats, Unsaturated co-treated with the compound co-treated with Aspartame] affects the expression of MEF2D mRNA (PMID 23783067)
- [the compound co-treated with Trans Fatty Acids] results in increased expression of MGLL mRNA (PMID 19001666)
- [Trans Fatty Acids co-treated with the compound] results in increased expression of MICOS13 mRNA (PMID 22078008)
- [Fats, Unsaturated co-treated with the compound] affects the expression of MICU1 mRNA (PMID 23783067)
- [Fats, Unsaturated co-treated with the compound co-treated with Aspartame] affects the expression of MICU1 mRNA (PMID 23783067)
- [Fats, Unsaturated co-treated with the compound] affects the expression of MINOS1 mRNA (PMID 23783067)
- [Fats, Unsaturated co-treated with the compound co-treated with Aspartame] affects the expression of MINOS1 mRNA (PMID 23783067)
- [the compound co-treated with Trans Fatty Acids] results in increased expression of MMD mRNA (PMID 19001666)
- [Fats, Unsaturated co-treated with the compound] affects the expression of MRPL20 mRNA (PMID 23783067)
- [Fats, Unsaturated co-treated with the compound co-treated with Aspartame] affects the expression of MRPL20 mRNA (PMID 23783067)
- [Fats, Unsaturated co-treated with the compound] affects the expression of MRPL3 mRNA (PMID 23783067)
- [Fats, Unsaturated co-treated with the compound co-treated with Aspartame] affects the expression of MRPL3 mRNA (PMID 23783067)
- [Trans Fatty Acids co-treated with the compound] results in increased expression of MRPL35 mRNA (PMID 22078008)
- [Fats, Unsaturated co-treated with the compound] affects the expression of MRPS12 mRNA (PMID 23783067)
- [Fats, Unsaturated co-treated with the compound co-treated with Aspartame] affects the expression of MRPS12 mRNA (PMID 23783067)
- [Trans Fatty Acids co-treated with the compound] results in increased expression of MRPS14 mRNA (PMID 22078008)
- [Fats, Unsaturated co-treated with the compound] affects the expression of MRPS24 mRNA (PMID 23783067)
- [Fats, Unsaturated co-treated with the compound co-treated with Aspartame] affects the expression of MRPS24 mRNA (PMID 23783067)
- [Fats, Unsaturated co-treated with the compound] affects the expression of MRPS27 mRNA (PMID 23783067)
- [Fats, Unsaturated co-treated with the compound co-treated with Aspartame] affects the expression of MRPS27 mRNA (PMID 23783067)
- [Fats, Unsaturated co-treated with the compound] affects the expression of MRPS7 mRNA (PMID 23783067)
- [Fats, Unsaturated co-treated with the compound co-treated with Aspartame] affects the expression of MRPS7 mRNA (PMID 23783067)
- [Fats, Unsaturated co-treated with the compound] affects the expression of MTFP1 mRNA (PMID 23783067)

Compound: Sodium Glutamate (MeSH D012970)
